Organism: Saccharomyces cerevisiae S288C
Source: YeastPathways SGD 22.5

Reactions in order:
1. reaction without a stored equation
2. reaction without a stored equation
3. an acyl-CoA + a 2-lysophosphatidate => a phosphatidate + coenzyme A (EC 2.3.1.51)
   enzyme: lysophosphatidic acid acyltransferase, encoded by LOA1 (YPR139C), ICT1 (YLR099C)
   enzyme: 1-acyl-sn-gylcerol-3-phosphate acyl transferase, encoded by SLC1 (YDL052C)
4. glycerone phosphate + NADH + H+ => NAD+ + sn-glycerol 3-phosphate (EC 1.1.1.8)
   enzyme: glycerol-3-phosphate dehydrogenase (NAD+), encoded by GPD2 (YOL059W)
   enzyme: glycerol-3-phosphate dehydrogenase, encoded by GUT2 (YIL155C)
   enzyme: glycerol 3-phosphate dehydrogenase, encoded by GPD1 (YDL022W); inhibited by β-D-fructose 1,6-bisphosphate (competitive), ADP, NAD+ (competitive), ATP; Km glycerone phosphate 540 µM, NADH 230 µM; evidence: experimental, PMID 1499720
5. sn-glycerol 3-phosphate + an acyl-[acyl-carrier protein] => a soluble [acyl-carrier protein] + a 2-lysophosphatidate (EC 2.3.1.15)

Genes (9): LOA1, ICT1, SLC1, GPD2, GUT2, GPD1, GPT2, SCT1, AYR1

Pathway name: superpathway of phosphatidate biosynthesis

Identifier: PWY3O-6635
Synonyms: superpathway of phosphatidic acid biosynthesis
Pathway class: Phospholipid Biosynthesis
Sub-pathways: phosphatidate biosynthesis I (the dihydroxyacetone pathway); phosphatidate biosynthesis II (the glycerol-3-phosphate pathway)
Linked pathways: a phosphatidate -> diacylglycerol and triacylglycerol biosynthesis -> CDP-diacylglycerol biosynthesis; glycerone phosphate -> glycolysis I (from glucose 6-phosphate); a long-chain fatty acyl-CoA -> fatty acids biosynthesis (yeast)
References: PMID 24520995, 17726007, 22090344, 10542045

Summary:
Phosphatidic acid (PA) is a central intermediate in the biosynthesis of phospholipids and triacylglycerols. In S. cerevisiae, de novo synthesis of PA occurs primarily through two acylation pathways: the glycerol-3-phosphate (G3P) pathway and the dihydroxyacetone phosphate (DHAP) pathway. In both routes of PA synthesis, G3P and DHAP are converted to lysophosphatidic acid (LPA) and subsequently acylated to PA by 1-acyl-sn-G3P acyltransferases (Slc1p, Ale1p, and Loa1p). G3P/DHAP acyltransferases (Sct1p and Gpt2p) catalyze the first step in both pathways, acylating G3P to LPA or DHAP to 1-acyl-DHAP. Further conversion of 1-acyl-DHAP to LPA occurs via a NADPH-dependent reaction catalyzed by 1-acyl-DHAP reductase (Ayr1p). After its formation from LPA, PA can be cleaved to diacylglycerol by phosphatidate phosphatases (Pah1p, Dpp1p, Lpp1p, and App1p) for the biosynthesis of triacylglycerols. Alternatively, PA can be converted by CDP-DAG synthases (Cds1p and Tam41p) to cytidine diphosphate diacylglycerol (CDP-DAG), the precursor to all major phospholipids in S. cerevisiae.

The universal route of PA biosynthesis is the G3P pathway, which exists in prokaryotes, plants, yeast, and mammalian cells. In contrast, the DHAP pathway is present only in yeast and mammals. Aside from these de novo pathways, PA synthesis may also occur through alternative routes such as phosphorylation of diacylglycerol by DAG kinase (Dgk1p in yeast) and hydrolysis of phosphatidylcholine by phospholipase D (Spo14p in yeast).

References: [PMID 24520995][PMID 17726007][PMID 22090344][PMID 10542045]
